CXCL5 (chemokine (C-X-C motif) ligand 5)
Signalling relations curated in SPIKE. Organism: Homo sapiens.

- Interacts with: MMP9 (IP) [PMID 16189514]; CXCR2 (IP) [PMID 16189514]; CXCR1 (IP) [PMID 16189514]